MNXR116908: RXN-11402.c

Reaction: 7',9'-cis-lycopene = all-trans-lycopene
Mass and charge balanced.
EC numbers: 5.2.1; 5.2.1.-

The same reaction in each source database:
- MetaCyc RXN-11402: 7',9'-cis-lycopene = all-trans-lycopene
- ModelSEED rxn21785 (RXN-11402.c): 7',9'-cis-lycopene = Lycopene
